oleanolate-3-beta-D-glucuronoside-(3,1)-galactoside-(4,1)-glucoside-28-glucoside (cpd25693) in ModelSEED biochemistry

formula C54H85O24, charge -1, mass 1118.0; SMILES CC1(C)CC[C@]2(C(=O)O[C@@H]3O[C@H](CO)[C@@H](O)[C@H](O)[C@H]3O)CC[C@]3(C)C(=CC[C@@H]4[C@@]5(C)CC[C@H](O[C@@H]6O[C@H](C(=O)[O-])[C@@H](O[C@@H]7O[C@H](CO)[C@@H](O)[C@H](O)[C@H]7O)[C@H](O[C@@H]7O[C@H](CO)[C@H](O)[C@H](O)[C@H]7O)[C@H]6O)C(C)(C)[C@@H]5CC[C@]43C)[C@@H]2C1; InChIKey PXGJYJGHNZFNDH-NTSFPTSJSA-M

MetaCyc CPD-9467

Formed in:
- oleanolate-3-beta-D-glucuronoside-(3,1)-galactoside-(4,1)-glucoside + UDP-GLUCOSE <=> UDP + oleanolate-3-beta-D-glucuronoside-(3,1)-galactoside-(4,1)-glucoside-28-glucoside (rxn25295, EC 2.4.1.-)
- oleanolate 3-beta-D-glucuronoside-(3,1)-galactoside-28-glucoside + UDP-GLUCOSE <=> UDP + H+ + oleanolate-3-beta-D-glucuronoside-(3,1)-galactoside-(4,1)-glucoside-28-glucoside (rxn25297, EC 2.4.1.-)
- UDP-glucose + oleanolate-3-beta-D-glucuronoside-(3,1)-galactoside-(4,1)-glucoside <=> UDP + oleanolate-3-beta-D-glucuronoside-(3,1)-galactoside-(4,1)-glucoside-28-glucoside (rxn37389, EC 2.4.1.-)
- UDP-glucose + oleanolate 3-beta-D-glucuronoside-(3,1)-galactoside-28-glucoside <=> UDP + H+ + oleanolate-3-beta-D-glucuronoside-(3,1)-galactoside-(4,1)-glucoside-28-glucoside (rxn37390, EC 2.4.1.-)